Curated chemical-gene interactions, Comparative Toxicogenomics Database
Organism: Danio rerio

The compound results in decreased expression of mRNA:
- gpx8 (PMID 38527925)

Effects on cell and tissue processes:
- the compound results in increased positive regulation of neutrophil extravasation, in Heart (PMID 38527925)

Compound: madecassic acid (MeSH C001669)
